Category: ACTIVIN
Organism: Homo sapiens
Source: CellChatDB, pathway

Members (8):
ACVR2A, ACVR2B, BAMBI, FST, INHBA, INHBB, INHBC, INHBE